Aphidicol-16-ene (cpd08689) in ModelSEED biochemistry

formula C20H32, charge 0, mass 272.0; SMILES C=C1CC[C@]23C[C@@H]1C[C@@H]2CC[C@H]1C(C)(C)CCC[C@@]13C; InChIKey GNNRCBBKCVNPSC-TXTPUJOMSA-N

KEGG C11891

Consumed in:
- Aphidicol-16-ene => syn-Copalyl diphosphate (rxn04187)
- Aphidicol-16-ene => Aphidicolin (rxn04190)